# Cytochrome P450 family 11
Organism: Homo sapiens
Source: HGNC, mainclass

Members (3):
CYP11A1, CYP11B1, CYP11B2